MNXR182479: RXN1F-434.c

Reaction: 799-TRI-CIS-NEUROSPORENE (MNXM489458) = 7997-TETRA-CIS-LYCOPENE (MNXM489459)
Not balanced or not checked.
Compounds:
- 799-TRI-CIS-NEUROSPORENE (MNXM489458; seedM:cpd28676)
- 7997-TETRA-CIS-LYCOPENE (MNXM489459; seedM:cpd28677)

The same reaction in each source database:
- ModelSEED rxn37820 (RXN1F-434.c): 799-TRI-CIS-NEUROSPORENE = 2 H+ + 7997-TETRA-CIS-LYCOPENE
